Pathway figure: Molecular and Genetic Inflammation Networks in Major Human Diseases
Paper: Molecular and Genetic Inflammation Networks in Major Human Diseases. Yongzhong Zhao, et al. Mol Biosyst. ;12(8):2318-2341. PMC4955784, F1
Text mining of the figure suggests these Homo sapiens genes: INPPL1, PRKCE, MUC1, PDPK1, GSK3B, IRS2, PTEN, API5, PNN, MAPKAPK2, RPS6, EGFR, CDC42, PIK3R1, NDRG1, ACTR8, PRKAB1, CTNNB1, EIF2B5, RPS27A, PTPN11, AXL, RPS18, CHEK1, MTOR, EIF2S2, PRKCA, IGF1R, EIF2S3, EIF4EBP1, RPS28, HSPA4, TIMELESS, RHEB, STAT3, CRY1, EIF2S1, TSC1, TSC2, SET, PER1

Caption: A) A pharmacologically addressable response network is shown. By inhibiting CHEK1, viral protein production is severely limited. Node colors (cell viability) and node border colors (viral replication) refer to negative (blue) and positive (red) Z-scores after RNAi analysis indicating low and high viral replication/cell viability, respectively. B) Regulation of the mTOR pathway by a naphthalimide compound. REDD1 (DDIT4) is activated by the compound. Node colors indicate up- (red) and down- (blue) regulated genes between compound and DMSO (control) treated A549 cells. Edge colors denote edge scores (yellow edges have high score).
